Receptor: Kremen1
Organism: Mus musculus
Protein name: Kremen protein 1

Ligands in cell-cell communication lists:
Dkk1 (Dickkopf-related protein 1): listed by Baccin 2020, Cain 2020, CellTalkDB, ConnectomeDB2025, LIANA mouse consensus, NicheNet v1, OmniPath ligrecextra, Skelly 2018; stimulation; secreted ligand; curators' verdict: correct; PMID 12050670, 26206087, 27524201, 12527209, 17804805, 23331499
Dkk3 (Dickkopf-related protein 3): listed by CellTalkDB, ConnectomeDB2025, LIANA mouse consensus; PMID 20370576
Dkk4 (Dickkopf-related protein 4): listed by CellTalkDB, ConnectomeDB2025, LIANA mouse consensus; inferred from the human pair; PMID 29925589
Dkk2 (Dickkopf-related protein 2): listed by ConnectomeDB2025, LIANA mouse consensus; inferred from the human pair; PMID 23484855
Rspo1 (R-spondin-1): listed by ConnectomeDB2025, NicheNet v1; inferred from the human pair; predicted; PMID 17804805